Pathway figure: Changes of major metabolites and related functional genes in C. sinensis and C. tachangensis
Paper: Metabolome and transcriptomics analyses reveal quality differences between Camellia tachangensis F. C. Zhang and C. sinensis (L.) O. Kunzte. Yunfei Xu, et al. PLoS One. 2024;19(12). PMC11620563, F6
Automatic matches of the figure's words to Homo sapiens gene names (unchecked): GOT1, SLC17A5, GLUD1, UGDH, H6PD, CRYL1, PYCR1, SHMT1, SHMT2

Caption: (a) the catechin metabolism pathway. (b) the caffeine metabolism pathway. The elevated levels of differential metabolites are highlighted by the blue boxes in C. sinensis, while the red boxes indicate higher levels in C. tachangensis. C represents C. sinensis, and A represents C. tachangensis. The clustered graph shows the clustering of genes related to the enzymes marked in the pathways
